microRNA: hsa-miR-1271-3p
Species: Homo sapiens
Database: DIANA-TarBase

Experimentally supported targets (46):
- POLDIP3 (DNA polymerase delta interacting protein 3)
- SFMBT1 (Scm like with four mbt domains 1)
- LIN54 (lin-54 DREAM MuvB core complex component)
- AARS2 (alanyl-tRNA synthetase 2, mitochondrial)
- IRF1 (interferon regulatory factor 1)
- GTPBP10 (GTP binding protein 10)
- HSP90AB1 (heat shock protein 90 alpha family class B member 1)
- TRIP12 (thyroid hormone receptor interactor 12)
- RAP1GAP2 (RAP1 GTPase activating protein 2)
- PAFAH1B2 (platelet activating factor acetylhydrolase 1b catalytic subunit 2)
- TRIM22 (tripartite motif containing 22)
- AP1G1 (adaptor related protein complex 1 subunit gamma 1)
- MMD (monocyte to macrophage differentiation associated)
- OAZ2 (ornithine decarboxylase antizyme 2)
- ILK (integrin linked kinase)
- POMT2 (protein O-mannosyltransferase 2)
- P2RY8 (P2Y receptor family member 8)
- KLC1 (kinesin light chain 1)
- SHOC2 (SHOC2 leucine rich repeat scaffold protein)
- MKNK2 (MAPK interacting serine/threonine kinase 2)
- PHIP (PHIP subunit of CUL4-Ring ligase complex)
- ZNF532 (zinc finger protein 532)
- DDX6 (DEAD-box helicase 6)
- PVR (PVR cell adhesion molecule)
- PFKFB4 (6-phosphofructo-2-kinase/fructose-2,6-biphosphatase 4)
- SAMD12 (sterile alpha motif domain containing 12)
- LMLN (leishmanolysin like peptidase)
- TANGO2 (transport and golgi organization 2 homolog)
- MAPK6 (mitogen-activated protein kinase 6)
- EGLN1 (egl-9 family hypoxia inducible factor 1)
- ATP5MJ (ATP synthase membrane subunit j)
- TNRC6A (trinucleotide repeat containing adaptor 6A)
- LAMA5 (laminin subunit alpha 5)
- CIZ1 (CDKN1A interacting zinc finger protein 1)
- CAB39 (calcium binding protein 39)
- MACF1 (microtubule actin crosslinking factor 1)
- TNFAIP3 (TNF alpha induced protein 3)
- PDRG1 (p53 and DNA damage regulated 1)
- WDR73 (WD repeat domain 73)
- AKAP13 (A-kinase anchoring protein 13)
- ZNF592 (zinc finger protein 592)
- GATD1 (glutamine amidotransferase class 1 domain containing 1)
- RFX3 (regulatory factor X3)
- SMC1A (structural maintenance of chromosomes 1A)
- IGF2 (insulin like growth factor 2)
- MDK (midkine)
